Formyl-CoA (cpd00592) in ModelSEED biochemistry

formula C22H32N7O17P3S, charge -4, mass 792.0; SMILES CC(C)(COP(=O)([O-])OP(=O)([O-])OC[C@H]1O[C@@H](n2cnc3c(N)ncnc32)[C@H](O)[C@@H]1OP(=O)([O-])[O-])[C@@H](O)C(=O)NCCC(=O)NCCSC=O; InChIKey SXMOKYXNAPLNCW-GORZOVPNSA-J

Synonyms: 3'-phosphonatoadenosine 5'-(3-{(3R)-4-[(3-{[2-(formylsulfanyl)ethyl]amino}-3-oxopropyl)amino]-3-hydroxy-2,2-dimethyl-4-oxobutyl} diphosphate)

KEGG C00798; MetaCyc FORMYL-COA; ChEBI 57376; BiGG forcoa

Formed in:
- H+ + Oxalyl-CoA <=> CO2 + Formyl-CoA (rxn01395, EC 4.1.1.8)
- ATP + CoA + Formate <=> PPi + AMP + Formyl-CoA (rxn10804)
- 2-Hydroxyphytanoyl-CoA <=> Formyl-CoA + 2,6,10,14-tetramethylpentadecanal (rxn41783)
- R2-2OH-Straight-Chain-234-Sat-FA-CoA <=> Formyl-CoA + Long-chain aldehyde (rxn44797)
- 2-OH-3-Methyl-Saturated-Fatty-Acyl-CoA <=> Formyl-CoA + 2-Me-Branched-234-Sat-FALD (rxn48025)
- 2-hydroxy-3-methylhexadecanoyl-CoA <=> Formyl-CoA + 2-methylpentadecanal (rxn48171)
- a 2-hydroxy-3-methyl fatty acyl-CoA <=> Formyl-CoA + a 2-methyl-branched fatty aldehyde (rxn49680)
- 2-hydroxyoctadecanoyl-CoA <=> Formyl-CoA + heptadecanal (rxn53845)
- an (R)-2-hydroxy-long-chain-fatty acyl-CoA <=> Formyl-CoA + RCHO (rxn56316)
- 2-hydroxy-2-methylpropanoyl-CoA <=> Acetone + Formyl-CoA (rxn56711)
Consumed in:
- H2O + Formyl-CoA => CoA + Formate + H+ (rxn00372, EC 3.1.2.10)
- Oxalate + Formyl-CoA <=> Formate + Oxalyl-CoA (rxn05044, EC 2.8.3.16)
- Succinate + Formyl-CoA <=> Formate + Succinyl-CoA (rxn41691, EC 2.8.3.16)
- Formyl-CoA + Pentadecanal => (R)-2-hydroxy-hexadecanoyl-CoA (rxn53846)
- Formyl-CoA + heptadecanal => (R)-2-hydroxy-stearoyl-CoA (rxn56317)